Relations of Homo sapiens FLT4 in Comparative Toxicogenomics Database, through Pathway Commons
Gene-to-gene relations here were derived automatically, often by joining two papers through a shared chemical. They need not mean that one gene acts on the other.

FLT4 changes the state of MAPK1 [PMID 21217783]; MAPK3 [PMID 21217783].
FLT4 is affected by 2,2',5,5'-tetrachlorobiphenyl [PMID 21703328]; 3-Nitrobenzanthrone [PMID 34036453]; 4,4'-sulfonyldiphenol [PMID 31601247]; Aflatoxin B2 alpha [PMID 30157460]; Arsenic Trioxide [PMID 19099632]; N(alpha)-methyl-L-tryptophan [PMID 31054353]; aflatoxin B1 [PMID 30157460]; benzo[a]pyrene [PMID 27901495, 30157460]; bis(2-ethylhexyl) phthalate [PMID 31163220]; bisphenol A [PMID 33376534]; butanal [PMID 26079696]; caffeic acid [PMID 19442820]; cisplatin [PMID 27594783]; malathion [PMID 37047231]; pentanal [PMID 26079696]; perfluorooctane-1-sulfonic acid [PMID 21251949]; ponatinib [PMID 19878872, 21561767]; quercetin [PMID 20596804]; sunitinib [PMID 18669461]; thapsigargin; valproic acid [PMID 29154799].